One subsystem of Casini2022 - Methanothermobacter marburgensis Marburg (BioModels MODEL2211290003), a genome-scale metabolic model of Methanothermobacter marburgensis str. Marburg: 9 reactions and 7 genes.

- ATP + L-Glutamate + Glutamyl-tRNA => AMP + L-Glutamyl-tRNA + Diphosphate + 2 Intracellular proton, H+_c in the cytosol. GluRS: Glutamyl-tRNA synthetase (EC 6.1.1.17), encoded by ISG34_02690. KEGG R05578.
- L-Glutamyl-tRNA + NADPH + 2 Intracellular proton, H+_c => (S)-4-Amino-5-oxopentanoate, L-Glutamate 1-semialdehyde + Glutamyl-tRNA + NADP+, coenzyme II in the cytosol. HemA: Glutamyl-tRNA reductase (EC 1.2.1.70), encoded by ISG34_06890. KEGG R04109.
- (S)-4-Amino-5-oxopentanoate, L-Glutamate 1-semialdehyde <=> 5-Aminolevulinate, 5-amino-4-oxopentanoate, 5-amino-4-oxo-pentanoic acid, 5-amino-levulinic acid in the cytosol. GSA: Glutamate-1-semialdehyde 2,1-aminomutase (EC 5.4.3.8), encoded by ISG34_03365. KEGG R02272.
- 2 5-Aminolevulinate, 5-amino-4-oxopentanoate, 5-amino-4-oxo-pentanoic acid, 5-amino-levulinic acid => Porphobilinogen + 2 H2O + Intracellular proton, H+_c in the cytosol. HemB: delta-Aminolevulinic acid dehydratase (EC 4.2.1.24), encoded by ISG34_05595. KEGG R00036.
- 2 S-Adenosyl-L-methionine, SAM + Uroporphyrinogen III <=> 2 S-Adenosyl-L-homocysteine, SAH + Precorrin 2 + Intracellular proton, H+_c in the cytosol. CysG: Uroporphyrin-III C-methyltransferase (precorrin-2 synthesis) (EC 2.1.1.107), encoded by ISG34_03075. KEGG R03194.
- Precorrin 2 + NAD+ <=> 2 Intracellular proton, H+_c + NADH + Sirohydrochlorin in the cytosol. CysG: Sirohydrochlorin dehydrogenase (NAD) (EC 1.3.1.76), encoded by ISG34_06895. KEGG R03947.
- Iron II ion, Fe2+_c + Sirohydrochlorin <=> 2 Intracellular proton, H+_c + siroheme in the cytosol. CysG: Sirohydrochlorin ferrochelatase (EC 4.99.1.4), encoded by ISG34_06895. KEGG R02864.
- 4 Porphobilinogen + H2O <=> Hydroxymethylbilane, preuroporphyrinogen + 4 Ammonia in the cytosol. HemC: Porphobilinogen deaminase (EC 2.5.1.61), encoded by ISG34_06245. KEGG R00084.
- Hydroxymethylbilane, preuroporphyrinogen <=> Uroporphyrinogen III + H2O in the cytosol. HemD: Uroporphyrinogen-III synthase (EC 4.2.1.75), encoded by ISG34_03075. KEGG R03165.

Subsystem: Porphyrin and chlorophyll metabolism